ZNF251 (zinc finger protein 251)
Signalling relations curated in SPIKE. Organism: Homo sapiens.

Interacts with: SMAD1 (Y2H) [PMID 15231748]